RELA: innate immunity interactions
Curated in InnateDB. Organism: Homo sapiens.

ATF7 physically interacts with RELA (physical interaction). gst pull down, PMID 7692236
BAG1 interacts with RELA (physical association). anti bait coimmunoprecipitation, epithelial cell, colorectal cancer cell line, PMID 21963853
BCL10 interacts with RELA (physical association). chromatin immunoprecipitation assays, epithelial cell, breast adenocarcinoma cell line, PMID 16280327; electrophoretic mobility supershift assay, epithelial cell, breast adenocarcinoma cell line, PMID 16280327; electrophoretic mobility shift assay, PMID 16280327
BRD4 interacts with RELA (physical association). anti bait coimmunoprecipitation, epithelial cell, bronchial epithelial cell line, PMID 24761865
CALM1 physically interacts with RELA (physical interaction). coimmunoprecipitation, B cell, Burkitt lymphoma cell line, PMID 12556500
CCL11 interacts with RELA (physical association; CCL11 dna). electrophoretic mobility supershift assay, epithelial cell, bronchial epithelial cell line, PMID 10586089; chromatin immunoprecipitation assay, smooth muscle cell, aorta smooth muscle cell line, PMID 15531761
CCL2 interacts with RELA (physical association). electrophoretic mobility supershift assay, epithelial cell, cornea, PMID 15223809; chromatin immunoprecipitation assays, epithelial cell, cornea, PMID 15223809; unspecified method, PMID 10644332; unspecified method, PMID 9388261; chromatin immunoprecipitation assay, dendritic cell, peripheral blood mononuclear cell, PMID 24135266; chromatin immunoprecipitation assay, epithelial cell, colorectal cancer cell line, PMID 24634218
CCL2 interacts with RELA (physical association; CCL2 dna). electrophoretic mobility supershift assay, epithelial cell, cornea, PMID 15223809; chromatin immunoprecipitation assays, epithelial cell, cornea, PMID 15223809; unspecified method, PMID 10644332; unspecified method, PMID 9388261; chromatin immunoprecipitation assay, dendritic cell, peripheral blood mononuclear cell, PMID 24135266; chromatin immunoprecipitation assay, epithelial cell, colorectal cancer cell line, PMID 24634218
CCL22 interacts with RELA (physical association; CCL22 dna). chromatin immunoprecipitation assay, dendritic cell, PMID 12820969
CCL22 physically interacts with RELA (physical interaction; CCL22 dna). chromatin immunoprecipitation assays, immature myeloid dendritic cell, peripheral blood mononuclear cell, PMID 12820969
CCRL1 interacts with RELA (physical association; CCRL1 dna). chromatin immunoprecipitation assay, monocyte, histiocytic lymphoma cell, PMID 21763497
CD200 interacts with RELA (physical association; CD200 dna). chromatin immunoprecipitation assays, T cell, T-lymphocyte cell line, PMID 19386363
CD44 interacts with RELA (physical association; CD44 dna). electrophoretic mobility supershift assay, melanocyte, PMID 20357818; chromatin immunoprecipitation assay, lymphoma cell line, PMID 12208876
CD69 interacts with RELA (physical association; CD69 dna). chromatin immunoprecipitation assays, T cell, T-cell lymphoma cell, PMID 18045535
CIITA interacts with RELA (physical association; CIITA dna). chromatin immunoprecipitation assay, dendritic cell, monocyte-derived dendritic cell, PMID 21216962
COMMD1 physically interacts with RELA (physical interaction). coimmunoprecipitation, kidney cell line, PMID 14685242; enzymatic study, PMID 17183367
CSF2 interacts with RELA (physical association; CSF2 dna). chromatin immunoprecipitation assay, epithelial cell of lung, lung adenocarcinoma cell line, PMID 18230685
CSF2 interacts with RELA (transcriptional regulation; CSF2 dna). electrophoretic mobility supershift assay, T cell, T-lymphocyte cell line, PMID 9190901
CSF2 physically interacts with RELA (physical interaction; CSF2 dna). electrophoretic mobility supershift assay, T cell, T-lymphocyte cell line, PMID 8934574
CTNNB1 interacts with RELA (physical association). anti bait coimmunoprecipitation, chondrocyte, cartilage, PMID 22328140; anti tag coimmunoprecipitation, epithelial cell, embryonic kidney cell line, PMID 23785285
CX3CL1 interacts with RELA (physical association; CX3CL1 dna). chromatin immunoprecipitation assay, epithelial cell of lung, lung adenocarcinoma cell line, PMID 18230685; affinity chromatography technology, epithelial cell of lung, lung adenocarcinoma cell line, PMID 18230685
CXCL1 interacts with RELA (physical association). chromatin immunoprecipitation assays, melanoma cell line, PMID 16799643; chromatin immunoprecipitation assays, smooth muscle cell, lung, PMID 16617094
CXCL10 interacts with RELA (physical association; CXCL10 dna). electrophoretic mobility supershift assay, bronchial epithelial cell line, PMID 18986693; affinity chromatography technology, epithelial cell of lung, lung adenocarcinoma cell line, PMID 16253303; chromatin immunoprecipitation assay, epithelial cell, hepatoma cell line, PMID 22030901
CXCL11 interacts with RELA (physical association; CXCL11 dna). chromatin immunoprecipitation assays, lymphocyte, Burkitt lymphoma cell line, PMID 17202361
CXCL2 physically interacts with RELA (physical interaction; CXCL2 dna). chromatin immunoprecipitation assays, epithelial cell, cervical cancer cell line, PMID 15722553
CXCL3 physically interacts with RELA (physical interaction; CXCL3 dna). chromatin immunoprecipitation assays, epithelial cell, cervical cancer cell line, PMID 15722553
Complex of 3 interactors (phosphorylation; IKBKB as enzyme, NFKBIA as enzyme target). coimmunoprecipitation, kidney cell line, PMID 15024091
Complex of 3 interactors (physical association). anti bait coimmunoprecipitation, epithelial cell, embryonic kidney cell line, PMID 21131967
Complex of 3 interactors (physical association). anti bait coimmunoprecipitation, hepatocyte, hepatoma cell line, PMID 20685965
Complex of 3 interactors (physical association). anti bait coimmunoprecipitation, monocyte, peripheral blood mononuclear cell, PMID 25225662
Complex of 3 interactors (physical association). electrophoretic mobility supershift assay, T cell, leukemia cell line, PMID 12218129
Complex of 3 interactors (physical association). electrophoretic mobility supershift assay, epithelial cell, cervical cancer cell line, PMID 11342638
Complex of 3 interactors (physical association). fluorescence polarization spectroscopy, PMID 11571291
Complex of 3 interactors (physical association). gst pull down, PMID 11571291
Complex of 3 interactors (physical association; CSF2 dna). electrophoretic mobility supershift assay, T cell, T-lymphocyte cell line, PMID 8934574
Complex of 3 interactors (physical association; CXCL10 dna). electrophoretic mobility supershift assay, fibrosarcoma cell line, PMID 9794404
Complex of 3 interactors (physical association; ICAM1 dna). electrophoretic mobility supershift assay, endothelial cell, coronary artery, PMID 18490752
Complex of 3 interactors (physical association; IFNB1 dna). chromatin immunoprecipitation assays, epithelial cell, cervical cancer cell line, PMID 11090630
Complex of 3 interactors (physical association; IFNB1 dna). electrophoretic mobility supershift assay, PMID 9405619
Complex of 3 interactors (physical association; IL1B dna). electrophoretic mobility supershift assay, monocyte, histiocytic lymphoma cell, PMID 8021507
Complex of 3 interactors (physical association; IL2 dna). electrophoretic mobility supershift assay, PMID 7623820
Complex of 3 interactors (physical association; IL27 dna). electrophoretic mobility supershift assay, dendritic cell, PMID 17985330
Complex of 3 interactors (physical association; IL29 dna). electrophoretic mobility supershift assay, epithelial cell, cervical cancer cell line, PMID 17204473
Complex of 3 interactors (physical association; IL7R dna). electrophoretic mobility shift assay, epithelial cell, cervical cancer cell line, PMID 15722553
Complex of 3 interactors (physical association; IL8 dna). electrophoretic mobility supershift assay, fibroblast, kidney cell line, PMID 8413306
Complex of 3 interactors (physical association; NFKBIE dna). electrophoretic mobility shift assay, epithelial cell, cervical cancer cell line, PMID 15722553
Complex of 3 interactors (physical association; RELB dna). electrophoretic mobility shift assay, epithelial cell, cervical cancer cell line, PMID 15722553
Complex of 3 interactors (physical association; SELE dna). electrophoretic mobility supershift assay, endothelial cell, coronary artery, PMID 18490752
Complex of 3 interactors (physical association; TAP1 dna, PSMB9 dna). chromatin immunoprecipitation assays, bladder transitional cell carcinoma cell line, PMID 18694960
Complex of 3 interactors (physical association; TNF dna). chromatin immunoprecipitation assay, monocyte, peripheral blood, PMID 21245135
Complex of 3 interactors (physical association; TNFAIP2 dna). electrophoretic mobility shift assay, epithelial cell, cervical cancer cell line, PMID 15722553
Complex of 3 interactors (physical association; TNIP1 dna). electrophoretic mobility shift assay, epithelial cell, cervical cancer cell line, PMID 15722553
Complex of 3 interactors (physical association; TSLP dna). electrophoretic mobility shift assay, epithelial cell of lung, lund adenocarcinoma cell line, PMID 17213320; electrophoretic mobility supershift assay, epithelial cell, colorectal adenocarcinoma cell line, PMID 23310954
Complex of 3 interactors (physical association; VCAM1 dna). electrophoretic mobility supershift assay, endothelial cell, umbilical vein endothelial cell line, PMID 12115600; electrophoretic mobility supershift assay, endothelial cell, coronary artery, PMID 18490752
Complex of 3 interactors (physical interaction; B2M dna). electrophoretic mobility shift assay, monocyte, peripheral blood, PMID 12480693; electrophoretic mobility supershift assay, B cell, PMID 12480693
Complex of 3 interactors (physical interaction; MMP9 dna). electrophoretic mobility supershift assay, epithelial cell, Ewing's sarcoma cell, PMID 12105194
Complex of 3 interactors (transcriptional regulation; CCL20 dna). genetic interference, colonic adenocarcinoma cell, PMID 11254498
Complex of 3 interactors (transcriptional regulation; TNFAIP2 dna). electrophoretic mobility shift assay, cervical cancer cell line, PMID 15722553
Complex of 3 interactors (ubiquitination; UBE2D1 as enzyme, RELA as enzyme target, UBA1 as enzyme). ubiquitination reaction, epithelial cell, cervical cancer cell line, PMID 14690596
Complex of 4 interactors (physical association). anti tag coimmunoprecipitation, kidney cell line, PMID 9990853
Complex of 4 interactors (physical association; IL8 dna). electrophoretic mobility supershift assay, epithelial cell, cervical cancer cell line, PMID 8413306
Complex of 4 interactors (ubiquitination; CDC34 as enzyme, RELA as enzyme target). ubiquitination reaction, PMID 10329681
Complex of 4 interactors (ubiquitination; NFKBIA as enzyme target, UBE2D2 as enzyme). ubiquitination reaction, PMID 10329681
Complex of 4 interactors (ubiquitination; UBE2D3 as enzyme, RELA as enzyme target). ubiquitination reaction, PMID 10329681
Complex of 5 interactors (physical association). anti tag coimmunoprecipitation, epithelial cell, embryonic kidney cell line, PMID 21903422
Complex of 5 interactors (physical association; IL8 dna). electrophoretic mobility supershift assay, epithelial cell, cervical cancer cell line, PMID 8413306
Complex of 5 interactors (physical association; TAP1 dna). electrophoretic mobility supershift assay, epithelial cell, cervical cancer cell line, PMID 8617938
DEFB4A interacts with RELA (physical association). chromatin immunoprecipitation assay, epithelial cell of lung, lung adenocarcinoma cell line, PMID 21518253
DGCR6 interacts with RELA (physical association; DGCR6 dna). chromatin immunoprecipitation assays, epithelial cell, cervical cancer cell line, PMID 14527995
DNAJA3 physically interacts with RELA (physical interaction). gst pull down, kidney cell line, PMID 15601829; pull down, PMID 15601829
DUOX2 interacts with RELA (physical association; DUOX2 dna). chromatin immunoprecipitation assay, epithelial cell of pancreas, pancreatic adenocarcinoma cell line, PMID 23296709
EGR1 interacts with RELA (physical association). anti bait coimmunoprecipitation, T cell, T-lymphocyte cell line, PMID 19915002; anti bait coimmunoprecipitation, epithelial cell, prostate cancer cell line, PMID 19837667
EGR1 interacts with RELA (physical association; EGR1 dna). anti bait coimmunoprecipitation, T cell, T-lymphocyte cell line, PMID 19915002; anti bait coimmunoprecipitation, epithelial cell, prostate cancer cell line, PMID 19837667
GFI1 interacts with RELA (physical association). coimmunoprecipitation, monocyte, peripheral blood, PMID 20547752; affinity chromatography technology, PMID 20547752
HMGA2 physically interacts with RELA (physical interaction). gst pull down, PMID 12693954; pull down, PMID 12693954
ICAM1 interacts with RELA (physical association; ICAM1 dna). electrophoretic mobility supershift assay, fibroblast, melanoma cell line, PMID 17855547; unspecified method, PMID 7972116
ICAM1 physically interacts with RELA (physical interaction; ICAM1 dna). chromatin immunoprecipitation assays, kidney cell line, PMID 15657065
IFNB1 interacts with RELA (physical association; IFNB1 dna). affinity chromatography technology, macrophage, peripheral blood mononuclear cell, PMID 15699120; unspecified method, PMID 8035474; chromatin immunoprecipitation assays, epithelial cell of lung, lung adenocarcinoma cell line, PMID 16984921; chromatin immunoprecipitation assays, epithelial cell, cervical cancer cell line, PMID 10848607; affinity chromatography technology, dendritic cell, monocyte-derived dendritic cell, PMID 16014923; chromatin immunoprecipitation assays, epithelial cell, cervical cancer cell line, PMID 11090630; chromatin immunoprecipitation assay, epithelial cell, embryonic kidney cell line, PMID 22531926
IFNG physically interacts with RELA (physical interaction; IFNG dna). electrophoretic mobility supershift assay, PMID 7623820
IL12B interacts with RELA (physical association; IL12B dna). chromatin immunoprecipitation assays, dendritic cell, bone marrow, PMID 19122653; chromatin immunoprecipitation assay, dendritic cell, peripheral blood, PMID 20876114
IL12B interacts with RELA (transcriptional regulation; IL12B dna). chromatin immunoprecipitation assay, macrophage, PMID 24012417
IL12B physically interacts with RELA (physical interaction; IL12B dna). chromatin immunoprecipitation assays, immature myeloid dendritic cell, peripheral blood mononuclear cell, PMID 12820969
IL23A interacts with RELA (physical association; IL23A dna). chromatin immunoprecipitation assays, dendritic cell, bone marrow, PMID 19122653; chromatin immunoprecipitation assay, dendritic cell, peripheral blood, PMID 20876114
IL28B interacts with RELA (physical association; IL28B dna). affinity chromatography technology, dendritic cell, monocyte-derived dendritic cell, PMID 17785777
IL29 interacts with RELA (physical association; IL29 dna). affinity chromatography technology, dendritic cell, monocyte-derived dendritic cell, PMID 17785777
IL2RA interacts with RELA (physical association). chromatin immunoprecipitation assays, T cell, T-cell lymphoma cell, PMID 18045535; unspecified method, PMID 2838905; chromatin immunoprecipitation assay, T cell, T-lymphocyte cell line, PMID 21399639
IL2RA interacts with RELA (physical association; IL2RA dna). chromatin immunoprecipitation assays, T cell, T-cell lymphoma cell, PMID 18045535; unspecified method, PMID 2838905; chromatin immunoprecipitation assay, T cell, T-lymphocyte cell line, PMID 21399639
IL33 interacts with RELA (physical association). chromatin immunoprecipitation assay, endothelial cell, umbilical vein endothelial cell line, PMID 22708120
IL4 interacts with RELA (physical association; IL4 dna). chromatin immunoprecipitation assays, T cell, T-lymphocyte cell line, PMID 19915002; chromatin immunoprecipitation assay, CD4-positive, alpha-beta T cell, umbilical cord, PMID 21989417
IL6 interacts with RELA (physical association; IL6 dna). unspecified method, PMID 9516466; unspecified method, PMID 12727841; chromatin immunoprecipitation assays, dendritic cell, bone marrow, PMID 19122653; chromatin immunoprecipitation assay, chondrocyte, chondrocyte cell line, PMID 20457835; chromatin immunoprecipitation assay, macrophage, PMID 21602809; chromatin immunoprecipitation assay, chondrocyte, chondrocyte cell line, PMID 22096605; chromatin immunoprecipitation assay, epithelial cell, intestinal epithelium, PMID 24129565; chromatin immunoprecipitation assay, epithelial cell, bronchial epithelial cell line, PMID 24761865; chromatin immunoprecipitation assay, synovial cell, synovial tissue, PMID 25888873
IL6 interacts with RELA (transcriptional regulation; IL6 dna). chromatin immunoprecipitation assay, macrophage, PMID 24012417
IL7R physically interacts with RELA (physical interaction; IL7R dna). chromatin immunoprecipitation assays, epithelial cell, cervical cancer cell line, PMID 15722553; electrophoretic mobility supershift assay, PMID 15722553
IL8 interacts with RELA (physical association). chromatin immunoprecipitation assays, T cell, T-cell lymphoma cell, PMID 18045535; chromatin immunoprecipitation assays, epithelial cell, eye, PMID 19064995; electrophoretic mobility supershift assay, epithelial cell, eye, PMID 19064995; electrophoretic mobility supershift assay, epithelial cell, cornea, PMID 15223809; chromatin immunoprecipitation assays, epithelial cell, cornea, PMID 15223809; chromatin immunoprecipitation array, epithelial cell, colonic adenocarcinoma cell line, PMID 19173296; chromatin immunoprecipitation assays, bladder transitional cell carcinoma cell line, PMID 18694960; unspecified method, PMID 8413306; affinity chromatography technology, osteosarcoma cell line, PMID 18198374; chromatin immunoprecipitation assays, small cell lung cancer cell line, PMID 19903813; chromatin immunoprecipitation array, T cell, PMID 18045535; chromatin immunoprecipitation assays, epithelial cell, bronchial epithelial cell line, PMID 15485852; chromatin immunoprecipitation assays, epithelial cell, cervical cancer cell line, PMID 14527995; chromatin immunoprecipitation assay, epithelial cell, prostate cancer cell line, PMID 19837667; chromatin immunoprecipitation assay, epithelial cell, osteosarcoma cell line, PMID 21131967; chromatin immunoprecipitation assay, T cell, T-lymphocyte cell line, PMID 21399639; chromatin immunoprecipitation assay, smooth muscle cell, aorta smooth muscle cell line, PMID 15531761; chromatin immunoprecipitation assay, epithelial cell, intestinal epithelium, PMID 24129565; chromatin immunoprecipitation assay, epithelial cell, bronchial epithelial cell line, PMID 24761865; chromatin immunoprecipitation assay, epithelial cell, colorectal cancer cell line, PMID 24634218; chromatin immunoprecipitation assay, granulocyte, PMID 27038042; chromatin immunoprecipitation assay, keratinocyte, keratinocyte cell line, PMID 27856305; chromatin immunoprecipitation assay, epithelial cell, breast adenocarcinoma cell line, PMID 26220208
IL8 interacts with RELA (physical association; IL8 dna). chromatin immunoprecipitation assays, T cell, T-cell lymphoma cell, PMID 18045535; chromatin immunoprecipitation assays, epithelial cell, eye, PMID 19064995; electrophoretic mobility supershift assay, epithelial cell, eye, PMID 19064995; electrophoretic mobility supershift assay, epithelial cell, cornea, PMID 15223809; chromatin immunoprecipitation assays, epithelial cell, cornea, PMID 15223809; chromatin immunoprecipitation array, epithelial cell, colonic adenocarcinoma cell line, PMID 19173296; chromatin immunoprecipitation assays, bladder transitional cell carcinoma cell line, PMID 18694960; unspecified method, PMID 8413306; affinity chromatography technology, osteosarcoma cell line, PMID 18198374; chromatin immunoprecipitation assays, small cell lung cancer cell line, PMID 19903813; chromatin immunoprecipitation array, T cell, PMID 18045535; chromatin immunoprecipitation assays, epithelial cell, bronchial epithelial cell line, PMID 15485852; chromatin immunoprecipitation assays, epithelial cell, cervical cancer cell line, PMID 14527995; chromatin immunoprecipitation assay, epithelial cell, prostate cancer cell line, PMID 19837667; chromatin immunoprecipitation assay, epithelial cell, osteosarcoma cell line, PMID 21131967; chromatin immunoprecipitation assay, T cell, T-lymphocyte cell line, PMID 21399639; chromatin immunoprecipitation assay, smooth muscle cell, aorta smooth muscle cell line, PMID 15531761; chromatin immunoprecipitation assay, epithelial cell, intestinal epithelium, PMID 24129565; chromatin immunoprecipitation assay, epithelial cell, bronchial epithelial cell line, PMID 24761865; chromatin immunoprecipitation assay, epithelial cell, colorectal cancer cell line, PMID 24634218; chromatin immunoprecipitation assay, granulocyte, PMID 27038042; chromatin immunoprecipitation assay, keratinocyte, keratinocyte cell line, PMID 27856305; chromatin immunoprecipitation assay, epithelial cell, breast adenocarcinoma cell line, PMID 26220208
IL8 physically interacts with RELA (physical interaction; IL8 dna). electrophoretic mobility supershift assay, epithelial cell, gastric cancer cell line, PMID 15057743; chromatin immunoprecipitation assays, epithelial cell, prostate cancer cell line, PMID 15494311; chromatin immunoprecipitation assays, immature myeloid dendritic cell, peripheral blood mononuclear cell, PMID 12820969; chromatin immunoprecipitation assays, epithelial cell of lung, lung adenocarcinoma cell line, PMID 17447895; electrophoretic mobility supershift assay, fibroblast, kidney cell line, PMID 8413306; chromatin immunoprecipitation assays, epithelial cell, cervical cancer cell line, PMID 15489293; cross-linking study, PMID 15494311
IRF1 interacts with RELA (physical association). affinity chromatography technology, epithelial cell of lung, lung adenocarcinoma cell line, PMID 15078941; electrophoretic mobility supershift assay, endothelial cell, umbilical vein endothelial cell line, PMID 12115600
IRF1 physically interacts with RELA (physical interaction). electrophoretic mobility supershift assay, epithelial cell, cervical carcinoma cell, PMID 10319996
IRF4 interacts with RELA (physical association). affinity chromatography technology, dendritic cell, PMID 16272311; unspecified method, PMID 16272311
IRF4 interacts with RELA (transcriptional regulation). chromatin immunoprecipitation assays, B cell, ascites, PMID 17785208; electrophoretic mobility supershift assay, B cell, ascites, PMID 17785208
IRF7 interacts with RELA (physical association). chromatin immunoprecipitation assays, epithelial cell, cervical cancer cell line, PMID 18028425; chromatin immunoprecipitation assay, epithelial cell, lung adenocarcinoma cell line, PMID 25520509
IRF7 interacts with RELA (physical association; IRF7 dna). chromatin immunoprecipitation assays, epithelial cell, cervical cancer cell line, PMID 18028425; chromatin immunoprecipitation assay, epithelial cell, lung adenocarcinoma cell line, PMID 25520509
IRF7 interacts with RELA (transcriptional regulation; IRF7 dna). electrophoretic mobility supershift assay, epithelial cell, cervical cancer cell line, PMID 11877397
ISG20 physically interacts with RELA (physical interaction; ISG20 as promoter). affinity chromatography technology, epithelial cell, cervical cancer cell line, PMID 15064705
KLF6 interacts with RELA (physical association). anti bait coimmunoprecipitation, epithelial cell, embryonic kidney cell line, PMID 24634218
LMO2 interacts with RELA (physical association). pull down, epithelial cell, embryonic kidney cell line, PMID 21988832; affinity chromatography technology, PMID 21988832
MAPK10 interacts with RELA (physical association). coimmunoprecipitation, epithelial cell, embryonic kidney cell line, PMID 21988832; affinity chromatography technology, PMID 21988832
MEFV physically interacts with RELA (physical interaction). pull down, PMID 18577712; coimmunoprecipitation, mononuclear cell, peripheral blood mononuclear cell, PMID 18577712
MEFV physically interacts with RELA (physical interaction; MEFV dna). electrophoretic mobility supershift assay, epithelial cell, cervical cancer cell line, PMID 14514692
MKL1 interacts with RELA (physical association; MKL1 dna). chromatin immunoprecipitation assays, epithelial cell, cervical cancer cell line, PMID 14527995
MMP3 interacts with RELA (physical association). anti tag coimmunoprecipitation, epithelial cell, embryonic kidney cell line, PMID 24416274
MYC interacts with RELA (physical association; MYC dna). chromatin immunoprecipitation assay, epithelial cell, osteosarcoma cell line, PMID 21131967
NCOR2 physically interacts with RELA (physical interaction). anti tag coimmunoprecipitation, kidney cell line, PMID 12589049; pull down, PMID 16382138; pull down, PMID 10777532; two hybrid, PMID 10777532; two hybrid, PMID 12589049
NFKB1 interacts with RELA (physical association). electrophoretic mobility supershift assay, kidney cell line, PMID 10799898
NFKB1 interacts with RELA (physical association; NFKB1 dna). chromatin immunoprecipitation assay, epithelial cell, middle ear, PMID 24368180
NFKB1 physically interacts with RELA (physical interaction). coimmunoprecipitation, PMID 12947093; coimmunoprecipitation, neuroblast, neuroblastoma cell line, PMID 15818410; pull down, PMID 16204234; pull down, PMID 8798655; pull down, PMID 2050119; electrophoretic mobility shift assay, PMID 15735750; unspecified method, PMID 9738011; pull down, PMID 11880271; pull down, PMID 14645533; two hybrid, PMID 21988832; pull down, PMID 9722548; pull down, PMID 12414801
NFKB2 interacts with RELA (physical association; NFKB2 dna). unspecified method, PMID 7541912; chromatin immunoprecipitation assay, epithelial cell, middle ear, PMID 24368180
NFKBIA interacts with RELA (physical association). chromatin immunoprecipitation assays, monocyte, peripheral blood, PMID 19020113; chromatin immunoprecipitation assays, epithelial cell, breast adenocarcinoma cell line, PMID 16280327; chromatin immunoprecipitation assays, T cell, T-cell lymphoma cell, PMID 18045535; chromatin immunoprecipitation assay, T cell, T-lymphocyte cell line, PMID 21399639; chromatin immunoprecipitation assay, lymphoma cell line, PMID 12208876; chromatin immunoprecipitation assay, epithelial cell, colorectal cancer cell line, PMID 24634218
NFKBIA interacts with RELA (physical association; NFKBIA dna). chromatin immunoprecipitation assays, monocyte, peripheral blood, PMID 19020113; chromatin immunoprecipitation assays, epithelial cell, breast adenocarcinoma cell line, PMID 16280327; chromatin immunoprecipitation assays, T cell, T-cell lymphoma cell, PMID 18045535; chromatin immunoprecipitation assay, T cell, T-lymphocyte cell line, PMID 21399639; chromatin immunoprecipitation assay, lymphoma cell line, PMID 12208876; chromatin immunoprecipitation assay, epithelial cell, colorectal cancer cell line, PMID 24634218
NFKBIA physically interacts with RELA (physical interaction). chromatin immunoprecipitation assays, kidney cell line, PMID 15226358; chromatin immunoprecipitation assays, immature myeloid dendritic cell, peripheral blood mononuclear cell, PMID 12820969; chromatin immunoprecipitation assays, kidney cell line, PMID 18276832; chromatin immunoprecipitation assays, epithelial cell, cervical cancer cell line, PMID 15722553
NFKBIA physically interacts with RELA (physical interaction). coimmunoprecipitation, kidney cell line, PMID 14685242; affinity chromatography technology, PMID 1340770; affinity chromatography technology, fibroblast, kidney cell line, PMID 15657065; coimmunoprecipitation, B cell, B-lymphoma cell line, PMID 15671248; anti tag coimmunoprecipitation, kidney cell line, PMID 15226358; coimmunoprecipitation, B cell, B-lymphoma cell line, PMID 15845455; coimmunoprecipitation, epithelial cell, cervical cancer cell line, PMID 14690596; coimmunoprecipitation, T cell, T-lymphocyte cell line, PMID 8887627; coimmunoprecipitation, T cell, T-lymphocyte cell line, PMID 9135156; coimmunoprecipitation, T cell, hybridoma cell line, PMID 16226509; anti tag coimmunoprecipitation, T cell, T-lymphocyte cell line, PMID 15024091; unspecified method, PMID 9694722; pull down, PMID 9738011; pull down, PMID 9751059; pull down, PMID 8887633; pull down, PMID 12419806; pull down, PMID 11533489; enzymatic study, PMID 22081069; two hybrid, PMID 21988832; pull down, PMID 17003112; coimmunoprecipitation, PMID 16094386; coimmunoprecipitation, PMID 15125834
NFKBIB physically interacts with RELA (physical interaction). chromatin immunoprecipitation assays, astrocyte, astrocytoma cell line, PMID 16792530; electrophoretic mobility supershift assay, astrocyte, astrocytoma cell line, PMID 16792530
NFKBIZ interacts with RELA (physical association; NFKBIZ rna). anti bait coimmunoprecipitation, natural killer cell, peripheral blood mononuclear cell, PMID 21224476
NFKBIZ physically interacts with RELA (physical interaction). anti tag coimmunoprecipitation, kidney cell line, PMID 16513645
NOD2 interacts with RELA (physical association). chromatin immunoprecipitation assay, epithelial cell, embryonic kidney cell line, PMID 20436512
NOS2 interacts with RELA (physical association; NOS2 dna). unspecified method, PMID 11438703; chromatin immunoprecipitation assay, epithelial cell, melanoma cell line, PMID 18668140; chromatin immunoprecipitation assay, epithelial cell of lung, lung adenocarcinoma cell line, PMID 17720813; electrophoretic mobility supershift assay, epithelial cell of lung, lung adenocarcinoma cell line, PMID 11438703
Nfkbib physically interacts with RELA (physical interaction). pull down, PMID 9150141; anti tag coimmunoprecipitation, T cell, T-lymphocyte cell line, PMID 15024091
PARP1 interacts with RELA (physical association). coimmunoprecipitation, melanoma cell line, PMID 16799643; affinity chromatography technology, PMID 18280497; affinity chromatography technology, PMID 11590148
PDE8A physically interacts with RELA (physical interaction). anti tag coimmunoprecipitation, kidney cell line, PMID 15596729
PHF11 interacts with RELA (physical association). anti tag coimmunoprecipitation, T cell, cytotoxic T-lymphocyte cell line, PMID 18405956
PIAS3 interacts with RELA (physical association). coimmunoprecipitation, T cell, T-lymphocyte cell line, PMID 20547752; affinity chromatography technology, PMID 15140884
PIN1 physically interacts with RELA (physical interaction). coimmunoprecipitation, kidney cell line, PMID 14690596
PSMB10 interacts with RELA (physical association; PSMB10 dna). chromatin immunoprecipitation assays, bladder transitional cell carcinoma cell line, PMID 18694960
Phosphorylation of RELA by TBK1 (phosphorylation; TBK1 as enzyme, RELA as enzyme target). in-gel kinase assay, epithelial cell, cervical cancer cell line, PMID 14560022
Phosphorylation (phosphorylation reaction; IKBKE as enzyme, IKBKE as enzyme, RELA as enzyme target). in-gel kinase assay, kidney cell line, PMID 17003035
REL interacts with RELA (physical association). tandem affinity purification, PMID 14743216; affinity chromatography technology, PMID 8139561; affinity chromatography technology, PMID 14743216; anti bait coimmunoprecipitation, macrophage, spleen, PMID 23195252
RELA interacts with ANXA1 (physical association). coimmunoprecipitation, epithelial cell, breast adenocarcinoma cell line, PMID 21383699; affinity chromatography technology, PMID 21383699
RELA interacts with BBC3 (physical association; BBC3 dna). chromatin immunoprecipitation assay, epithelial cell, breast adenocarcinoma cell line, PMID 26220208
RELA interacts with BCL10 (physical association). antisense oligonucleotides, epithelial cell, colonic mucosa, PMID 22579587; chromatin immunoprecipitation assay, epithelial cell, colonic mucosa, PMID 22579587
RELA interacts with BCL3 (physical association; BCL3 dna). chromatin immunoprecipitation assay, lymphocyte, T-lymphocyte cell line, PMID 25089799
RELA interacts with BIRC3 (physical association; BIRC3 dna). chromatin immunoprecipitation assay, glioblastoma cell line, PMID 21279667; chromatin immunoprecipitation assay, epithelial cell, medullary breast carcinoma cell, PMID 20102612
RELA interacts with CARD8 (transcriptional regulation; CARD8 dna). electrophoretic mobility shift assay, epithelial cell, breast adenocarcinoma cell line, PMID 17878386
RELA interacts with CCL14 (physical association). electrophoretic mobility supershift assay, monocyte, histiocytic lymphoma cell, PMID 16364464; chromatin immunoprecipitation assay, monocyte, histiocytic lymphoma cell, PMID 16364464
RELA interacts with CCL19 (physical association). unspecified method, PMID 17182562; chromatin immunoprecipitation assay, dendritic cell, PMID 12820969; chromatin immunoprecipitation assay, endothelial cell, aorta, PMID 25656506
RELA interacts with CCL19 (physical association; CCL19 dna). unspecified method, PMID 17182562; chromatin immunoprecipitation assay, dendritic cell, PMID 12820969; chromatin immunoprecipitation assay, endothelial cell, aorta, PMID 25656506
RELA interacts with CCL4 (physical association). chromatin immunoprecipitation assay, epithelial cell, hepatoma cell line, PMID 22030901
RELA interacts with CCL5 (physical association). chromatin immunoprecipitation assay, epithelial cell, hepatoma cell line, PMID 22030901
RELA interacts with CCND1 (physical association; CCND1 dna). unspecified method, PMID 12151312; unspecified method, PMID 18174238; chromatin immunoprecipitation assay, epithelial cell, osteosarcoma cell line, PMID 21131967
RELA interacts with CD83 (physical association; CD83 dna). chromatin immunoprecipitation assay, dendritic cell, peripheral blood mononuclear cell, PMID 23339870
RELA interacts with CHUK (physical association). chromatin immunoprecipitation assays, T cell, T-lymphocyte cell line, PMID 12665576; chromatin immunoprecipitation assay, epithelial cell, intestinal epithelium, PMID 24129565
RELA interacts with CREBBP (physical association). anti bait coimmunoprecipitation, dendritic cell, peripheral blood mononuclear cell, PMID 17138826; anti bait coimmunoprecipitation, dendritic cell, monocyte-derived dendritic cell, PMID 17296604; anti bait coimmunoprecipitation, endothelial cell, umbilical vein endothelial cell line, PMID 9096323; affinity chromatography technology, PMID 18241676; affinity chromatography technology, PMID 15140884; affinity chromatography technology, PMID 10542243; affinity chromatography technology, PMID 17362989; affinity chromatography technology, PMID 11931769; affinity chromatography technology, PMID 9096323; affinity chromatography technology, PMID 17296604; affinity chromatography technology, PMID 14597638; affinity chromatography technology, PMID 15806143; affinity chromatography technology, PMID 17138826
RELA interacts with CXCL2 (physical association; CXCL2 dna). chromatin immunoprecipitation assay, epithelial cell, colorectal cancer cell line, PMID 24634218
RELA interacts with CXCR4 (physical association). chromatin immunoprecipitation array, epithelial cell of lung, lung adenocarcinoma cell line, PMID 18502034; chromatin immunoprecipitation assay, epithelial cell, breast adenocarcinoma cell line, PMID 21383699
RELA interacts with DDX58 (physical association; DDX58 dna). chromatin immunoprecipitation assay, epithelial cell, lung adenocarcinoma cell line, PMID 25520509
RELA interacts with DEFB124 (physical association; DEFB124 dna). chromatin immunoprecipitation assay, epithelial cell, prostate gland, PMID 24955228
RELA interacts with E2F1 (physical association). anti bait coimmunoprecipitation, myofibroblast cell, heart ventricle, PMID 21625432
RELA interacts with EHMT1 (physical association). anti bait coimmunoprecipitation, epithelial cell, embryonic kidney cell line, PMID 21131967; affinity chromatography technology, PMID 21131967
RELA interacts with ELF3 (physical association; ELF3 dna). electrophoretic mobility supershift assay, smooth muscle cell, aorta smooth muscle cell line, PMID 11036073
RELA interacts with ELF4 (physical association). coimmunoprecipitation, fibroblast, fibrosarcoma cell line, PMID 24185615; anti tag coimmunoprecipitation, fibroblast, PMID 24185615
RELA interacts with EP300 (physical association). anti bait coimmunoprecipitation, endothelial cell, umbilical vein endothelial cell line, PMID 9096323; affinity chromatography technology, PMID 11567019; affinity chromatography technology, PMID 18280497; affinity chromatography technology, PMID 12403783; affinity chromatography technology, PMID 15192014; affinity chromatography technology, PMID 9096323; affinity chromatography technology, PMID 20333651; affinity chromatography technology, PMID 20154269; affinity chromatography technology, PMID 17692505
RELA interacts with FOXM1 (physical association). anti bait coimmunoprecipitation, lymphocyte, chronic myeloid leukemia cell line, PMID 27492973
RELA interacts with FOXM1 (transcriptional regulation). chromatin immunoprecipitation assay, lymphocyte, chronic myeloid leukemia cell line, PMID 27492973
RELA interacts with GP1BB (physical association; GP1BB dna). chromatin immunoprecipitation assays, epithelial cell, cervical cancer cell line, PMID 14527995
RELA interacts with HBA1 (physical association; HBA1 dna). chromatin immunoprecipitation assay, epithelial cell, vaginal epithelium, PMID 28178273
RELA interacts with IL10 (physical association; IL10 dna). chromatin immunoprecipitation assays, dendritic cell, bone marrow, PMID 19122653
RELA interacts with IL12A (physical association; IL12A dna). affinity chromatography technology, monocyte, blood, PMID 19164128; chromatin immunoprecipitation assays, dendritic cell, bone marrow, PMID 19122653; chromatin immunoprecipitation assay, dendritic cell, peripheral blood, PMID 20876114
RELA interacts with IL1A (physical association; IL1A dna). chromatin immunoprecipitation assay, monocyte, peripheral blood, PMID 21131967
RELA interacts with IL2 (physical association). chromatin immunoprecipitation assays, T cell, T-cell lymphoma cell, PMID 18045535; chromatin immunoprecipitation assay, T cell, T-lymphocyte cell line, PMID 17056544
RELA interacts with IL2 (physical association; IL2 dna). chromatin immunoprecipitation assays, T cell, T-cell lymphoma cell, PMID 18045535; chromatin immunoprecipitation assay, T cell, T-lymphocyte cell line, PMID 17056544
RELA interacts with IRF1 (physical association). anti bait coimmunoprecipitation, T cell, T-lymphocyte cell line, PMID 18216101; anti bait coimmunoprecipitation, epithelial cell, embryonic kidney cell line, PMID 24396068
RELA interacts with Il1a (physical association). anti tag coimmunoprecipitation, epithelial cell, embryonic kidney cell line, PMID 21734074
RELA interacts with Il33 (physical association). anti tag coimmunoprecipitation, epithelial cell, embryonic kidney cell line, PMID 21734074
RELA interacts with KAT5 (physical association). anti tag coimmunoprecipitation, epithelial cell, embryonic kidney cell line, PMID 22249179; affinity chromatography technology, PMID 22249179
RELA interacts with KEAP1 (physical association). affinity chromatography technology, PMID 21262351; coimmunoprecipitation, epithelial cell, embryonic kidney cell line, PMID 21988832; affinity chromatography technology, PMID 21988832
RELA interacts with MDM2 (physical association; MDM2 dna). chromatin immunoprecipitation assay, T cell, T-lymphoma cell line, PMID 15155458
RELA interacts with MMP9 (physical association; MMP9 dna). chromatin immunoprecipitation assays, epithelial cell, cervical cancer cell line, PMID 18028425; chromatin immunoprecipitation assay, epithelial cell, connective tissue, PMID 22879913; chromatin immunoprecipitation assay, duct epithelial cell, cholangiocarcinoma cell line, PMID 25217963
RELA interacts with NFKB1 (physical association). coimmunoprecipitation, epithelial cell, cervical cancer cell line, PMID 18321863; coimmunoprecipitation, fibroblast, melanoma cell line, PMID 17855547; coimmunoprecipitation, epithelial cell, prostate adenocarcinoma cell, PMID 16209943; coimmunoprecipitation, monocyte, peripheral blood, PMID 20547752; affinity chromatography technology, PMID 16105840; affinity chromatography technology, PMID 20237821; affinity chromatography technology, PMID 16740634; anti bait coimmunoprecipitation, monocyte, histiocytic lymphoma cell, PMID 21763497; affinity chromatography technology, PMID 14743216; tandem affinity purification, PMID 14743216; affinity chromatography technology, PMID 15799966; affinity chromatography technology, PMID 14690596; affinity chromatography technology, PMID 11976329; affinity chromatography technology, PMID 22139845; affinity chromatography technology, PMID 17962807; affinity chromatography technology, PMID 20547752; affinity chromatography technology, PMID 20154269; affinity chromatography technology, PMID 8255759; affinity chromatography technology, PMID 24175631
RELA interacts with NFKB2 (physical association). coimmunoprecipitation, lymphocyte, peripheral blood, PMID 12927781; coimmunoprecipitation, prostate adenocarcinoma cell, PMID 17292587; anti tag coimmunoprecipitation, T cell, T-lymphocyte cell line, PMID 17548614; coimmunoprecipitation, T cell, T-lymphocyte cell line, PMID 17548614; coimmunoprecipitation, epithelial cell, cervical cancer cell line, PMID 17003035; coimmunoprecipitation, T cell, anaplastic large cell lymphoma cell, PMID 16108830; coimmunoprecipitation, fibroblast, melanoma cell line, PMID 17855547; tandem affinity purification, PMID 14743216; affinity chromatography technology, PMID 8413211; affinity chromatography technology, PMID 14743216; affinity chromatography technology, PMID 16009713; affinity chromatography technology, PMID 17962807
RELA interacts with NFKBIA (physical association). coimmunoprecipitation, lymphocyte, peripheral blood, PMID 12927781; tandem affinity purification, PMID 14743216; coimmunoprecipitation, epithelial cell, prostate adenocarcinoma cell, PMID 16209943; affinity chromatography technology, PMID 20980497; affinity chromatography technology, PMID 16105840; affinity chromatography technology, PMID 7878004; affinity chromatography technology, PMID 19219072; affinity chromatography technology, PMID 11313474; affinity chromatography technology, PMID 8139561; affinity chromatography technology, PMID 7628694; affinity chromatography technology, PMID 8887633; affinity chromatography technology, PMID 11287411; affinity chromatography technology, PMID 8978697; affinity chromatography technology, PMID 20065107; affinity chromatography technology, PMID 11231305; affinity chromatography technology, PMID 22081069; affinity chromatography technology, PMID 20551178; affinity chromatography technology, PMID 20797629; affinity chromatography technology, PMID 10066434; affinity chromatography technology, PMID 22022389; affinity chromatography technology, PMID 9990853; anti bait coimmunoprecipitation, bronchial smooth muscle cell, bronchus, PMID 21719482; affinity chromatography technology, PMID 14690596; affinity chromatography technology, PMID 11020244; affinity chromatography technology, PMID 15799966; affinity chromatography technology, PMID 8657102; affinity chromatography technology, PMID 8887627; affinity chromatography technology, PMID 23563313; anti bait coimmunoprecipitation, PMID 23850221; affinity chromatography technology, PMID 7739549; affinity chromatography technology, PMID 9572494; affinity chromatography technology, PMID 17003112; affinity chromatography technology, PMID 24248593; anti bait coimmunoprecipitation, PMID 17301240
RELA interacts with NOX1 (physical association; NOX1 dna). chromatin immunoprecipitation assay, smooth muscle cell, aorta thoracica smooth muscle, PMID 20457132
RELA interacts with NOX4 (physical association; NOX4 dna). chromatin immunoprecipitation assay, smooth muscle cell, aorta thoracica smooth muscle, PMID 20457132
RELA interacts with NR3C1 (physical association). affinity chromatography technology, PMID 8290595; anti bait coimmunoprecipitation, epithelial cell of lung, lung adenocarcinoma cell line, PMID 23871663
RELA interacts with PLA2G4C (physical association; PLA2G4C dna). chromatin immunoprecipitation assay, bronchial epithelial cell line, PMID 22082005
RELA interacts with PML (physical association). affinity chromatography technology, PMID 12540841; anti bait coimmunoprecipitation, T cell, T-lymphocyte cell line, PMID 12540841
RELA interacts with PPARD (physical association; PPARD dna). chromatin immunoprecipitation assay, monocyte, histiocytic lymphoma cell, PMID 21763497
RELA interacts with PPARGC1A (physical association). anti bait coimmunoprecipitation, myofibroblast cell, heart ventricle, PMID 20211864; proximity ligation assay, PMID 23174781
RELA interacts with PRKCZ (physical association). anti bait coimmunoprecipitation, fibroblast, PMID 11684013; affinity chromatography technology, PMID 11684013
RELA interacts with PRPF6 (physical association; PRPF6 dna). chromatin immunoprecipitation assays, epithelial cell, cervical cancer cell line, PMID 14527995
RELA interacts with PTGS2 (physical association; PTGS2 dna). electrophoretic mobility supershift assay, astrocyte, brain, PMID 11971025
RELA interacts with PTGS2 (transcriptional regulation; PTGS2 dna). chromatin immunoprecipitation assay, epithelial cell, urinary bladder cancer cell line, PMID 21790943
RELA interacts with RBM39 (physical association). pull down, embryonic kidney cell line, PMID 18753212
RELA interacts with RPS3 (physical association). coimmunoprecipitation, T cell, T-cell lymphoma cell, PMID 18045535; affinity chromatography technology, PMID 18045535; anti bait coimmunoprecipitation, PMID 18045535; affinity chromatography technology, PMID 23188828
RELA interacts with SIRT1 (physical association). affinity chromatography technology, PMID 17041012; anti bait coimmunoprecipitation, duct epithelial cell, cholangiocarcinoma cell line, PMID 25217963
RELA interacts with SLC2A5 (physical association; SLC2A5 dna). chromatin immunoprecipitation assay, lymphoma cell line, PMID 12208876
RELA interacts with TAP2 (physical association; TAP2 dna). chromatin immunoprecipitation assays, bladder transitional cell carcinoma cell line, PMID 18694960
RELA interacts with TAPBP (physical association; TAPBP dna). chromatin immunoprecipitation assays, bladder transitional cell carcinoma cell line, PMID 18694960
RELA interacts with TNF (physical association; TNF dna). chromatin immunoprecipitation assay, monocyte, peripheral blood, PMID 16199883; chromatin immunoprecipitation assay, monocyte, peripheral blood, PMID 21245135; chromatin immunoprecipitation assay, macrophage, PMID 21602809; chromatin immunoprecipitation assay, macrophage, spleen, PMID 23195252; chromatin immunoprecipitation assay, synovial cell, synovial tissue, PMID 25888873
RELA interacts with TPMT (physical association; TPMT dna). chromatin immunoprecipitation assay, lymphoma cell line, PMID 12208876
RELA interacts with VCAM1 (physical association; VCAM1 dna). electrophoretic mobility supershift assay, endothelial cell, aorta endothelium, PMID 15265939; unspecified method, PMID 10553096; unspecified method, PMID 9625761
RELA physically interacts with ATF2 (physical interaction). gst pull down, PMID 7692236
RELA physically interacts with BIRC3 (physical interaction; BIRC3 dna). chromatin immunoprecipitation assays, epithelial cell, prostate cancer cell line, PMID 15494311; cross-linking study, PMID 15494311
RELA physically interacts with CCL19 (physical interaction; CCL19 dna). chromatin immunoprecipitation assays, immature myeloid dendritic cell, peripheral blood mononuclear cell, PMID 12820969; affinity chromatography technology, monocyte, peripheral blood mononuclear cell, PMID 17182562
RELA physically interacts with CCL5 (physical interaction; CCL5 dna). chromatin immunoprecipitation assays, kidney cell line, PMID 16931600; chromatin immunoprecipitation assays, immature myeloid dendritic cell, peripheral blood mononuclear cell, PMID 12820969
RELA physically interacts with CREBBP (physical interaction). gst pull down, PMID 14597638; anti tag coimmunoprecipitation, kidney cell line, PMID 14597638; gst pull down, PMID 9659924; pull down, PMID 10235267; pull down, PMID 9659924; two hybrid, PMID 9096323; two hybrid, PMID 9548485; pull down, PMID 11931769; pull down, PMID 9096323; pull down, PMID 9548485; two hybrid, PMID 14597638; two hybrid, PMID 9806899; coimmunoprecipitation, PMID 16007092
RELA physically interacts with Csf2 (physical interaction; Csf2 dna). electrophoretic mobility supershift assay, PMID 7623820
RELA physically interacts with HSPA1A (physical interaction). coimmunoprecipitation, T cell, acute lymphoblastic leukemia cell line, PMID 9250404
RELA physically interacts with IL1B (physical interaction). chromatin immunoprecipitation assays, monocyte, peripheral blood, PMID 15972680
RELA physically interacts with ISG15 (physical interaction; ISG15 dna). electrophoretic mobility shift assay, astrocyte, glioma cell line, PMID 14557267
RELA physically interacts with Il3 (physical interaction; Il3 dna). electrophoretic mobility supershift assay, PMID 7623820
RELA physically interacts with LCN2 (physical interaction; LCN2 dna). chromatin immunoprecipitation assays, epithelial cell of lung, lung adenocarcinoma cell line, PMID 17447895
RELA physically interacts with MMP9 (physical interaction; MMP9 dna). electrophoretic mobility supershift assay, epithelial cell, Ewing's sarcoma cell, PMID 12105194
RELA physically interacts with NFKB2 (physical interaction). chromatin immunoprecipitation assays, immature myeloid dendritic cell, peripheral blood mononuclear cell, PMID 12820969
RELA physically interacts with NFKBIB (physical interaction). coimmunoprecipitation, kidney cell line, PMID 14685242; coimmunoprecipitation, T cell, T-lymphocyte cell line, PMID 8887627; coimmunoprecipitation, T cell, T-lymphocyte cell line, PMID 9135156; coimmunoprecipitation, T cell, hybridoma cell line, PMID 16226509; pull down, PMID 8816457; pull down, PMID 12672800; coimmunoprecipitation, PMID 8816457; two hybrid, PMID 21988832
RELA physically interacts with NFKBIE (physical interaction; NFKBIE dna). chromatin immunoprecipitation assays, epithelial cell, cervical cancer cell line, PMID 15722553; electrophoretic mobility supershift assay, PMID 15722553
RELA physically interacts with NFKBIE (physical interaction; NFKBIE dna). coimmunoprecipitation, T cell, T-lymphocyte cell line, PMID 9135156; anti tag coimmunoprecipitation, kidney cell line, PMID 9315679; two hybrid, PMID 9315679; pull down, PMID 9315679; two hybrid, PMID 21988832
RELA physically interacts with REL (physical interaction). coimmunoprecipitation, neuroblast, neuroblastoma cell line, PMID 15818410; pull down, PMID 11967310; pull down, PMID 8139561; two hybrid, PMID 11967310
RELA physically interacts with SELE (physical interaction; RELA as transcription factor, SELE as promoter; SELE dna). affinity chromatography technology, endothelial cell, umbilical vein endothelial cell line, PMID 9006914
RELA physically interacts with STAT1 (physical interaction). coimmunoprecipitation, melanoma cell line, PMID 16481475
RELA physically interacts with TNFAIP3 (physical interaction). chromatin immunoprecipitation assays, kidney cell line, PMID 16931600; electrophoretic mobility supershift assay, epithelial cell, osteosarcoma cell line, PMID 12080044; electrophoretic mobility supershift assay, embryonic kidney cell line, PMID 17962196
RELA physically interacts with TNFAIP3 (physical interaction; TNFAIP3 dna). chromatin immunoprecipitation assays, kidney cell line, PMID 16931600; electrophoretic mobility supershift assay, epithelial cell, osteosarcoma cell line, PMID 12080044; electrophoretic mobility supershift assay, embryonic kidney cell line, PMID 17962196
RELB interacts with RELA (physical association). tandem affinity purification, PMID 14743216; anti bait coimmunoprecipitation, dendritic cell, bone marrow, PMID 19122653; affinity chromatography technology, PMID 14743216; affinity chromatography technology, PMID 21884980; proximity ligation assay, PMID 25241761
RELB physically interacts with RELA (physical interaction). coimmunoprecipitation, monocyte, peripheral blood, PMID 16951372; coimmunoprecipitation, T cell, T-lymphocyte cell line, PMID 12657634
RELB physically interacts with RELA (physical interaction; RELB dna). chromatin immunoprecipitation assays, epithelial cell, cervical cancer cell line, PMID 15722553; electrophoretic mobility supershift assay, PMID 15722553
RNF2 interacts with RELA (physical association). anti bait coimmunoprecipitation, epithelial cell, prostate gland, PMID 24457600; affinity chromatography technology, PMID 24457600
SOCS1 physically interacts with RELA (physical interaction). anti tag coimmunoprecipitation, kidney cell line, PMID 14690596; pull down, PMID 17183367
SREBF1 interacts with RELA (physical association; SREBF1 dna). chromatin immunoprecipitation assays, epithelial cell, cervical cancer cell line, PMID 14527995
STAT5A interacts with RELA (physical association). chromatin immunoprecipitation assay, lymphoma cell line, PMID 12208876
SUZ12 interacts with RELA (physical association). affinity chromatography technology, PMID 21884980; anti bait coimmunoprecipitation, epithelial cell, prostate gland, PMID 24457600; affinity chromatography technology, PMID 24457600
TFPI2 interacts with RELA (physical association; TFPI2 dna). chromatin immunoprecipitation assay, lymphoma cell line, PMID 12208876
TNF interacts with RELA (transcriptional regulation; TNF dna). chromatin immunoprecipitation assay, macrophage, PMID 24012417
TNFAIP2 interacts with RELA (transcriptional regulation; TNFAIP2 dna). antisense rna, cervical cancer cell line, PMID 12673210
TNFAIP2 physically interacts with RELA (physical interaction; TNFAIP2 dna). chromatin immunoprecipitation assays, epithelial cell, cervical cancer cell line, PMID 15722553; electrophoretic mobility supershift assay, PMID 15722553
TNIP1 physically interacts with RELA (physical interaction; TNIP1 dna). chromatin immunoprecipitation assays, epithelial cell, cervical cancer cell line, PMID 15722553; electrophoretic mobility supershift assay, PMID 15722553
TNIP3 interacts with RELA (transcriptional regulation). electrophoretic mobility shift assay, monocyte, peripheral blood, PMID 18081698
TOP3B interacts with RELA (physical association; TOP3B dna). chromatin immunoprecipitation assays, epithelial cell, cervical cancer cell line, PMID 14527995
TP53 interacts with RELA (physical association). anti bait coimmunoprecipitation, T cell, leukemia cell line, PMID 15155458
TRIP6 physically interacts with RELA (physical interaction). anti tag coimmunoprecipitation, PMID 15489293
TXN2 interacts with RELA (physical association; TXN2 dna). chromatin immunoprecipitation assays, epithelial cell, cervical cancer cell line, PMID 14527995
YWHAH physically interacts with RELA (physical interaction). gst pull down, kidney cell line, PMID 16931600
ZBED4 interacts with RELA (physical association; ZBED4 dna). chromatin immunoprecipitation assays, epithelial cell, cervical cancer cell line, PMID 14527995
ZFP64 interacts with RELA (physical association). coimmunoprecipitation, epithelial cell, embryonic kidney cell line, PMID 23857586
ZNF143 interacts with RELA (physical association; ZNF143 dna). chromatin immunoprecipitation assays, epithelial cell, cervical cancer cell line, PMID 14527995